Variant: SIGMAR1 mutation
KEGG variant 10280v1, Homo sapiens
Type: 
Gene: SIGMAR1  sigma non-opioid intracellular receptor 1 isoform 1

## Variations
* mutations; OmimVar: 601978

## Networks
* Amyotrophic lateral sclerosis (nt06464)
* Pathways of neurodegeneration (nt06466)

## Diseases
* Amyotrophic lateral sclerosis (ALS) (H00058)

## References
* Al-Saif A et al. A mutation in sigma-1 receptor causes juvenile amyotrophic lateral sclerosis. Ann Neurol 70:913-9 (2011) doi:10.1002/ana.22534
* Fukunaga K et al. The role of SIGMAR1 gene mutation and mitochondrial dysfunction in amyotrophic lateral sclerosis. J Pharmacol Sci 127:36-41 (2015) doi:10.1016/j.jphs.2014.12.012
